Organism: Homo sapiens
Source: CollecTRI2
Regulator class: DNA-binding transcription factor
Content: signed links from curated resources and from text mining of abstracts (ExTRI2); counts in brackets are statements of an increase or a decrease

Activated targets (6):
- BMP4 (bone morphogenetic protein 4): ExTRI2; PMID 31788020
- CTNNB1 (catenin beta 1): ExTRI2; PMID 31788020
- GAD1 (glutamate decarboxylase 1): ExTRI2; PMID 28456934
- NR5A1 (nuclear receptor subfamily 5 group A member 1): ExTRI2 (4 up, 0 down); PMID 12130543, 10706291, 29565736
- PKM (pyruvate kinase M1/2): ExTRI2 (3 up, 0 down); PMID 37980488
- SF1 (splicing factor 1): ExTRI2; PMID 24451388

Repressed targets (1):
- PGK1 (phosphoglycerate kinase 1): ExTRI2 (0 up, 2 down); PMID 34536269

Regulator: LHX9 (LIM homeobox 9)
